SynGO synapse annotation of Atad1
Organism: Mus musculus
Type: Gene Ontology causal activity model
Rationale: Fig.2: "Knockout of Thorase Increases AMPAR Surface Expression and AMPAR Currents" Fig.3: "Deficits in Homeostatic Synaptic Scaling and Endocytosis of AMPARs in Thorase KO neurons" Fig.4: "NMDA-induced AMPAR Internalization is Reduced in an ATPase-Dependent Manner in Thorase KO Neurons" Fig.6: "Thorase Deficiency Enhances AMPAR Currents and LTP and Impairs LTD Without Affecting Basal Synaptic Transmission at CA1 Hippocampal Synapses" Discussion: "In contrast, Thorase acts at GluR2-GRIP1 complexes to control the endocytosis and removal of AMPARs from the postsynaptic membrane. The identification of Thorase as a major regulator of AMPAR trafficking offers new opportunities to enhance the understanding and to identify additional regulators of AMPAR turnover.". Experimental description: - "Conditional Thorase knockout (KO) mice were generated..."
Gene products: Atad1

Annotated activities:
1. activity of Atad1 [cell-based assay, confocal microscopy, genetically encoded fluorescent electrophysiology assay, knockout: PMID 21496646]
   part of: regulation of postsynaptic neurotransmitter receptor internalization (occurs in glutamatergic synapse (part of hippocampal formation)) [PMID 21496646]